A drug

Properties:
* Formula: C17H24N2O
* Exact mass: 272.1889
* Mol weight: 272.38

Efficacy:
* Antiarrhythmic, Sodium channel blocker

Targets:
* SCN1A
* SCN2A
* SCN3A
* SCN4A
* SCN5A
* SCN8A
* SCN9A
* SCN10A
* SCN11A

Class:
* Cardiovascular agent
* DG01653  Antiarrhythmics
* DG01652  Class I antiarrhythmic agent
* DG01650  Class Ic antiarrhythmic agent

The drug described above: Pilsicainide (INN)
KEGG drug D08377

Classification:
* Drug groups > Cardiovascular agent > DG01653  Antiarrhythmics > DG01652  Class I antiarrhythmic agent > DG01650  Class Ic antiarrhythmic agent > DG01257  Pilsicainide
* Target-based classification of drugs > Ion channels > Voltage-gated ion channels > Sodium channels > SCN1A
* Target-based classification of drugs > Ion channels > Voltage-gated ion channels > Sodium channels > SCN2A
* Target-based classification of drugs > Ion channels > Voltage-gated ion channels > Sodium channels > SCN3A
* Target-based classification of drugs > Ion channels > Voltage-gated ion channels > Sodium channels > SCN4A
* Target-based classification of drugs > Ion channels > Voltage-gated ion channels > Sodium channels > SCN5A
* Target-based classification of drugs > Ion channels > Voltage-gated ion channels > Sodium channels > SCN8A
* Target-based classification of drugs > Ion channels > Voltage-gated ion channels > Sodium channels > SCN9A
* Target-based classification of drugs > Ion channels > Voltage-gated ion channels > Sodium channels > SCN10A
* Target-based classification of drugs > Ion channels > Voltage-gated ion channels > Sodium channels > SCN11A

Comment:
* Class I antiarrhythmic agent (Ic)
* Chemical structure group: DG01257
* Product (DG01257): D01554<JP>

Cross-references:
* CAS: 88069-67-4
* PubChem: 96025063
* ChEBI: 135127
* LigandBox: D08377
